Causal activity model. Organism: Saccharomyces cerevisiae S288C.

1. adenosylmethionine decarboxylase activity, enabled by SPE2 [automatically integrated combinatorial: GO_REF:0000123]
   hydron + S-adenosyl-L-methionine zwitterion => carbon dioxide + S-adenosylmethioninaminium [GO_REF:0000123]
   occurs in: cytosol [GO_REF:0000123]
   part of: spermine biosynthetic process [GO_REF:0000123]
   provides input for step 2 (SPE4 spermine synthase activity) [automatically integrated combinatorial: GO_REF:0000123]
2. spermine synthase activity, enabled by SPE4 [automatically integrated combinatorial: GO_REF:0000123]
   S-adenosylmethioninaminium + spermidine(3+) => hydron + 5'-S-methyl-5'-thioadenosine + spermine(4+) [GO_REF:0000123]
   occurs in: cytosol [GO_REF:0000123]
   part of: spermine biosynthetic process [GO_REF:0000123]

Gene products: SPE2, SPE4

Model: spermine biosynthesis